Ortholog: bifunctional cyclase/aromatase
KEGG ortholog K14249
Symbol: oxyK
EC: 4.2.1.-

Reactions catalysed
* C-9 Reduced nonaketamide <=> Nonaketamide monocyclic intermediate + 2 H2O (R09187)

Pathways
* Tetracycline biosynthesis (map00253)
* Biosynthesis of type II polyketide backbone (map01056)
* Metabolic pathways (map01100)
* Biosynthesis of secondary metabolites (map01110)

Modules
* Type II polyketide backbone biosynthesis, acyl-CoA + malonyl-CoA => polyketide (M00778)

Functional classification
* KEGG Orthology (KO) > Brite Hierarchies > Protein families: metabolism > Polyketide biosynthesis proteins
* Polyketide biosynthesis proteins > Polyketide synthase (PKS) > Type II PKS > C7-C14 cyclized polyketide type > Nonaketide PKS

References
* Zhang W et al. Engineered biosynthesis of a novel amidated polyketide, using the malonamyl-specific initiation module from the oxytetracycline polyketide synthase. Appl Environ Microbiol 72:2573-80 (2006) doi:10.1128/AEM.72.4.2573-2580.2006
* Pickens LB and Tang Y. Oxytetracycline biosynthesis. J Biol Chem 285:27509-15 (2010) doi:10.1074/jbc.R110.130419
* Petkovic H et al. Disruption of an aromatase/cyclase from the oxytetracycline gene cluster of Streptomyces rimosus results in production of novel polyketides with shorter chain lengths. J Biol Chem 274:32829-34 (1999) doi:10.1016/S0021-9258(17)46583-5
